Curated chemical-gene interactions, Comparative Toxicogenomics Database
Organism: Mus musculus

The compound results in decreased expression of mRNA:
- Lrp1, Mark2, Rps27a, Ruvbl2, Stk36, Tle3 (PMID 39714734)

The compound results in increased expression of mRNA:
- Csnk2a1 (PMID 39714734)
- Gli1 (PMID 22923130)

The compound results in increased expression of protein:
- Crebbp (PMID 39714734)

Interactions in context:
- EFCAB7 protein affects the susceptibility to the compound (PMID 39366525)
- cyclopamine inhibits the reaction [the compound results in increased expression of GLI1 mRNA] (PMID 22923130)
- the compound affects the reaction [Piperonyl Butoxide affects the reaction [PTCH1 protein affects the expression of GLI1 protein]] (PMID 31642701)

Compound: SAG compound (MeSH C468918)
